Drd2 (MGI:MGI:94924)
Organism: Mus musculus
Type: Gene Ontology causal activity model

Annotated activities:
- Drd2 has G protein-coupled receptor activity [direct assay: PMID 14712229]
- Drd2 has dopamine binding; occurs in corpus striatum [direct assay: PMID 15716360]
- Drd2 has dopamine neurotransmitter receptor activity [direct assay: PMID 18671743]
- Drd2 has dopamine neurotransmitter receptor activity, coupled via Gi/Go [direct assay: PMID 1991517, PMID 7706278, PMID 8001143]
- Drd2 has dopamine neurotransmitter receptor activity, coupled via Gi/Go; occurs in corpus striatum [direct assay: PMID 12476322, PMID 12930822, PMID 7566118]
- Drd2 has dopamine neurotransmitter receptor activity, coupled via Gi/Go; occurs in hippocampus CA3 [mutant phenotype: PMID 11069974]
- Drd2 has dopamine neurotransmitter receptor activity, coupled via Gi/Go; occurs in olfactory tubercle [direct assay, mutant phenotype: PMID 7566118, PMID 9140068]
- Drd2 has dopamine neurotransmitter receptor activity, coupled via Gi/Go; occurs in accumbens nucleus [mutant phenotype: PMID 9140068]
- Drd2 has dopamine neurotransmitter receptor activity, coupled via Gi/Go; occurs in caudate-putamen [mutant phenotype: PMID 9140068]
- Drd2 has dopamine neurotransmitter receptor activity, coupled via Gi/Go; occurs in hippocampus CA1 [mutant phenotype: PMID 11069974]
- Drd2 has dopamine neurotransmitter receptor activity, coupled via Gi/Go; occurs in dentate gyrus [mutant phenotype: PMID 11069974]
- Drd2 has dopamine neurotransmitter receptor activity, coupled via Gi/Go; occurs in pituitary gland [mutant phenotype: PMID 9247268]
- Drd2 acts causally upstream of or within prepulse inhibition [mutant phenotype: PMID 10341260, PMID 12476322]
- Drd2 acts causally upstream of or within temperature homeostasis [mutant phenotype: PMID 18486343]
- Drd2 acts causally upstream of or within regulation of sodium ion transport [mutant phenotype: PMID 11566895]
- Drd2 acts causally upstream of or within response to cocaine [direct assay, mutant phenotype: PMID 11943831, PMID 18671743]
- Drd2 acts causally upstream of or within negative regulation of phosphatidylinositol 3-kinase/protein kinase B signal transduction [mutant phenotype: PMID 17251429]
- Drd2 acts causally upstream of or within regulation of synaptic transmission, GABAergic [genetic interaction, mutant phenotype: PMID 10934242, PMID 15080900, PMID 15489038]
- Drd2 acts causally upstream of or within adult behavior [mutant phenotype: PMID 11303741]
- Drd2 acts causally upstream of or within regulation of dopamine uptake involved in synaptic transmission [mutant phenotype: PMID 12223553]
- Drd2 acts causally upstream of or within negative regulation of synaptic transmission, glutamatergic [mutant phenotype: PMID 11160501, PMID 15489038]
- Drd2 acts causally upstream of or within positive regulation of multicellular organism growth [mutant phenotype: PMID 11897683]
- Drd2 acts causally upstream of or within phospholipase C-activating dopamine receptor signaling pathway (occurs in corpus striatum) [genetic interaction: PMID 17194762]
- Drd2 acts causally upstream of or within response to amphetamine [genetic interaction, mutant phenotype: PMID 12097513, PMID 12476322]
- Drd2 acts causally upstream of or within modulation of chemical synaptic transmission [mutant phenotype: PMID 10974427]
- Drd2 acts causally upstream of or within phospholipase C-activating dopamine receptor signaling pathway (occurs in forebrain) [direct assay: PMID 15016423]
- Drd2 acts causally upstream of or within positive regulation of urine volume [mutant phenotype: PMID 11566895]
- Drd2 acts causally upstream of or within startle response [mutant phenotype: PMID 17712281]
- Drd2 acts causally upstream of or within regulation of long-term neuronal synaptic plasticity (occurs in corpus striatum) [mutant phenotype: PMID 9169514]
- Drd2 acts causally upstream of or within peristalsis (occurs in intestine smooth muscle) [genetic interaction: PMID 15272078]
- Drd2 acts causally upstream of or within G protein-coupled receptor signaling pathway [direct assay: PMID 14712229]
- Drd2 acts causally upstream of or within negative regulation of dopamine receptor signaling pathway [genetic interaction: PMID 12097513]
- Drd2 acts causally upstream of or within regulation of potassium ion transport [mutant phenotype: PMID 11566895]
- Drd2 acts causally upstream of or within peristalsis (occurs in colon) [mutant phenotype: PMID 16525059]
- Drd2 acts causally upstream of or within nervous system process involved in regulation of systemic arterial blood pressure (occurs in sympathetic nervous system) [mutant phenotype: PMID 11566895]
- Drd2 acts causally upstream of or within phospholipase C-activating dopamine receptor signaling pathway [sequence orthology: GO_REF:0000008]
- Drd2 acts causally upstream of or within sensory perception of smell [mutant phenotype: PMID 16765459]
- Drd2 acts causally upstream of or within adult walking behavior [mutant phenotype: PMID 7566118]
- Drd2 acts causally upstream of or within negative regulation of cell migration [mutant phenotype: PMID 17409246]
- Drd2 acts causally upstream of or within not startle response [mutant phenotype: PMID 17324452]
- Drd2 acts causally upstream of or within negative regulation of cell population proliferation [genetic interaction, mutant phenotype: PMID 9247267, PMID 9247268, PMID 9717839]
- Drd2 acts causally upstream of or within response to light stimulus [mutant phenotype: PMID 16715079]
- Drd2 acts causally upstream of or within regulation of dopamine secretion [mutant phenotype: PMID 11943831]
- Drd2 acts causally upstream of or within dopamine metabolic process (occurs in corpus striatum) [mutant phenotype: PMID 7925842]
- Drd2 acts causally upstream of or within negative regulation of blood pressure [mutant phenotype: PMID 11566895]
- Drd2 acts causally upstream of or within positive regulation of neuroblast proliferation [direct assay: PMID 17426594]
- Drd2 acts causally upstream of or within feeding behavior [genetic interaction: PMID 15272078]
- Drd2 acts causally upstream of or within behavioral response to cocaine [mutant phenotype: PMID 17426149]
- Drd2 acts causally upstream of or within adenylate cyclase-inhibiting dopamine receptor signaling pathway (occurs in corpus striatum) [genetic interaction: PMID 12223546]
- Drd2 acts causally upstream of or within G protein-coupled dopamine receptor signaling pathway (occurs in corpus striatum) [genetic interaction: PMID 11089973]
- Drd2 acts causally upstream of or within locomotory behavior [genetic interaction, mutant phenotype: PMID 11069937, PMID 9354330]
- Drd2 acts causally upstream of or within behavioral response to ethanol [mutant phenotype: PMID 11105945]
- Drd2 acts causally upstream of or within axonogenesis (occurs in CNS neuron (sensu Vertebrata); occurs in caudate-putamen) [mutant phenotype: PMID 11438590]
- Drd2 acts causally upstream of or within response to morphine [mutant phenotype: PMID 11943831, PMID 12182883]
- Drd2 acts causally upstream of or within neuron-neuron synaptic transmission [mutant phenotype: PMID 12084937]
- Drd2 acts causally upstream of or within positive regulation of renal sodium excretion [mutant phenotype: PMID 11566895]
- Drd2 acts causally upstream of or within response to xenobiotic stimulus [mutant phenotype: PMID 16136297]
- Drd2 acts causally upstream of or within circadian regulation of gene expression (input Per1) [mutant phenotype: PMID 16606840]
- Drd2 acts causally upstream of or within negative regulation of dopamine receptor signaling pathway (occurs in corpus striatum) [mutant phenotype: PMID 11089973]
- Drd2 acts causally upstream of or within intracellular protein localization (primary input Calb1) [mutant phenotype: PMID 10828532]
- Drd2 acts causally upstream of or within branching morphogenesis of a nerve [mutant phenotype: PMID 11438590]
- Drd2 acts causally upstream of or within not prepulse inhibition [mutant phenotype: PMID 17324452]
- Drd2 acts causally upstream of or within adenohypophysis development (results in development of adenohypophysis pars intermedia) [mutant phenotype: PMID 9140068]
- Drd2 acts causally upstream of or within regulation of heart rate [mutant phenotype: PMID 11566895]
- Drd2 acts causally upstream of or within grooming behavior [mutant phenotype: PMID 10698004]
- Drd2 acts causally upstream of or within cerebral cortex GABAergic interneuron migration (occurs in telencephalon; results in movement of GABAergic neuron) [mutant phenotype: PMID 17409246]
- Drd2 acts causally upstream of or within associative learning [mutant phenotype: PMID 12084937]
- Drd2 acts causally upstream of or within adenylate cyclase-inhibiting dopamine receptor signaling pathway [mutant phenotype: PMID 7706278]
- Drd2 acts causally upstream of or within pigmentation (occurs in hair) [mutant phenotype: PMID 9140068]
- Drd2 acts causally upstream of or within positive regulation of dopamine uptake involved in synaptic transmission [mutant phenotype: PMID 9886065]
- Drd2 acts causally upstream of or within positive regulation of growth hormone secretion [mutant phenotype: PMID 11897683]
- Drd2 acts causally upstream of or within visual learning [mutant phenotype: PMID 12097513]
Other statements:
- Drd2 (located in axon (part of substantia nigra; part of dopaminergic neuron)) [direct assay: PMID 10051229]
- Drd2 (located in cilium) [sequence orthology: PMID 28154160]
- Drd2 (located in dendrite (part of dopaminergic neuron; part of substantia nigra)) [direct assay: PMID 10051229]
- Drd2 (located in membrane) [direct assay: PMID 7706278]